N-acetyl-L-glutamine + H2O = L-glutamine + acetate
Rhea reaction RHEA:67368

Participants:
- N-acetyl-L-glutamine [N-acetyl-L-glutaminate]: CHEBI:143879; formula C7H11N2O4, charge -1; SMILES CC(=O)N[C@@H](CCC(N)=O)C(=O)[O-]
- H2O [water]: CHEBI:15377; formula H2O, charge 0; SMILES O
- L-glutamine [L-glutamine zwitterion]: CHEBI:58359; formula C5H10N2O3, charge 0; SMILES NC(=O)CC[C@H]([NH3+])C(=O)[O-]
- acetate: CHEBI:30089; formula C2H3O2, charge -1; SMILES CC(=O)[O-]
Reaction SMILES (left to right): CC(=O)N[C@@H](CCC(N)=O)C(=O)[O-].[H]O[H]>>NC(=O)CC[C@H]([NH3+])C(=O)[O-].CC(=O)[O-]
Status: approved, chemically balanced.
Gene Ontology function: GO:0004046 aminoacylase activity
Specific form of: an N-acyl-L-amino acid + H2O = an L-alpha-amino acid + a carboxylate (RHEA:15565)

Enzymes curated in Swiss-Prot (4 proteins, 4 organisms):
- Mus musculus (Mouse): Acy1, Aminoacylase-1 (Q99JW2; physiological direction left-to-right; experimental; PMID:31587987)
- Homo sapiens (Human): ACY1, Aminoacylase-1 (Q03154; physiological direction left-to-right; by similarity)
- Pongo abelii (Sumatran orangutan) (Pongo pygmaeus abelii): ACY1, Aminoacylase-1 (Q5RFB0; physiological direction left-to-right; by similarity)
- Sus scrofa (Pig): ACY1, Aminoacylase-1 (P37111; physiological direction left-to-right; by similarity)

Literature: PMID:31587987
